Inclusion body myopathy with Paget disease of bone and frontotemporal dementia
KEGG disease H02031
Category: Nervous system disease; Musculoskeletal disease

Inclusion body myopathy with Paget disease of bone and frontotemporal dementia (IBMPFD) is a rare disorder characterized by progressive degeneration of muscle, brain, motor neurons and bone. Some cases are caused by mutations in the VCP gene, which encodes the AAA+ ATPase, a ubiquitin-dependent segregase. Recently, pathogenic mutations have been defined in heterogeneous nuclear ribonucleoproteins (hnRNPs) A2B1 and A1.

## Genes
  (IBMPFD1) VCP (valosin containing protein) [K13525]
  (IBMPFD2) HNRNPA2B1 (heterogeneous nuclear ribonucleoprotein A2/B1)
  (IBMPFD3) HNRNPA1 (heterogeneous nuclear ribonucleoprotein A1)

## Networks
  DNA replication (nt06509)
  Spliceosome (nt06547)

## Parent group
  Frontotemporal lobar degeneration

## Classification
  Human diseases in ICD-11 classification > 04 Diseases of the immune system > Nonorgan specific systemic autoimmune disorders > 4A41  Idiopathic inflammatory myopathy
  Pathway-based classification of diseases > Replication, repair and transcription > nt06509  DNA replication
  Pathway-based classification of diseases > Replication, repair and transcription > nt06547  Spliceosome

## Cross-references
  ICD-11: 4A41.21
  OMIM: 167320 615422 615424

## References
  Haubenberger D et al. Inclusion body myopathy and Paget disease is linked to a novel mutation in the VCP gene. Neurology 65:1304-5 (2005) PMID:16247064 [IBMPFD1]
  Tang WK and Xia D. Mutations in the Human AAA(+) Chaperone p97 and Related Diseases. Front Mol Biosci 3:79 (2016) PMID:27990419 [IBMPFD1]
  Kim HJ et al. Mutations in prion-like domains in hnRNPA2B1 and hnRNPA1 cause multisystem proteinopathy and ALS. Nature 495:467-73 (2013) PMID:23455423 [IBMPFD2_3]
